Pathway figure: The mercapturate pathway and associated side reactions
Paper: Cysteine S-conjugate β-lyases. Arthur J. L. Cooper, et al. Curr Protoc Toxicol. ;CHAPTER:Unit-4.36. PMC3109498, F1

Caption: The mercapturate pathway and associated side reactions. If the mercapturate precursor contains an electrophilic center it may react directly with GSH (reaction 1). Alternatively, the precursor may be converted to a compound with an electrophilic center (reaction 2) prior to reaction with GSH. Reactions 1 through 5 represent the mercapturate pathway. Reactions 7 through 9 are alternative reactions for elimination of the cysteine S-conjugate. Reactions 7 plus 8 denote the thiomethyl shunt. Enzymes: 1) glutathione S-transferases, 2) oxidases that generate an electrophilic center for attack by GSH (in some cases oxidation may be non-enzymatic); 3) ectoenzyme γ-glutamyltransferase (GGT); 4) ectoenzymes aminopeptidase N/cysteinylglycine dipeptidase and possibly cytosolic leucyl aminopeptidase; 5) N-acetyltransferases; 6) aminoacylases; 7) cysteine S-conjugate β-lyases; 8) thiomethyltransferase; 9) UDP-glucuronosyltransferases. In vivo the hydrolysis reaction of GGT predominates over the formation of γ-glutamyl amino acids. Additional possible metabolic transformations (not shown) include a) further oxidation of the thiomethyl compound to sulfoxide, sulfone or CO2 and sulfate, which are excreted, b) conversion of some cysteine S-conjugates to the corresponding α-keto acid, α-hydroxy acid and oxidatively decarboxylated product, and c) conversion of the cysteine S-conjugate to the corresponding sulfoxide. Abbreviations: AdoHcy, S-adenosyl-L-homocysteine; AdoMet, S-adenosyl-L-methionine; A, amino acid, dipeptide or GSH acceptor for the γ-glutamyltransferase reaction; γ-GLU-A, γ-glutamyl amino acid (or γ-glutamyldipeptide; γ-glutamylglutathione). (Cooper, A. J. L.; Hanigan, M. H. In: Comprehensive Toxicology 2nd Edition: Volume 4. Biotransformations, McQueen, C. A. (Series Ed), Guengerich, F. P. (Volume Ed), Elsevier Press, Oxford, 2009; with permission of Elsevier]
